MNXR187769: formimidoyltetrahydrofolate cyclodeaminase

Reaction: a 5,10-methenyltetrahydrofolate (MNXM1101127) + NH4(+) (MNXM729302) = 5-formimidoyltetrahydrofolate (MNXM1108550)
Not balanced or not checked.
Compounds:
- a 5,10-methenyltetrahydrofolate (MNXM1101127; metacycM:5-10-METHENYL-THF-GLU-N), C20H20N7O5*, charge 0, SMILES [*]C(=O)CC[C@H](NC(=O)C1=CC=C(N2C=[N+]3C4=C(N=C(N)NC4=O)NC[C@@H]3C2)C=C1)C(=O)[O-]
- NH4(+) (MNXM729302; chebi:28938), H4N, charge 1, SMILES [H][N+]([H])([H])[H]
- 5-formimidoyltetrahydrofolate (MNXM1108550; chebi:57456), C20H22N8O6, charge -2, SMILES N=CN1C2=C(N=C(N)NC2=O)NC[C@@H]1CNC1=CC=C(C(=O)N[C@@H](CCC(=O)[O-])C(=O)[O-])C=C1
EC numbers: 4.3.1.4 (formimidoyltetrahydrofolate cyclodeaminase)

The same reaction in each source database:
- ModelSEED rxn48027: 2 H+ + 5-Formiminotetrahydrofolate = NH3 + 5-10-METHENYL-THF-GLU-N
